# gasdermin-C
KEGG ortholog K22143
Symbol: GSDMC

[Genes in model organisms]
  Homo sapiens (human): GSDMC
  Rattus norvegicus (rat): Gsdmc
